MNXR200234: reaction in the MetaNetX namespace

Reaction: D-mannose (MNXM1364107) = partially degraded S. cerevisiae mannan (periplasm) (MNXM1566564)
Not balanced or not checked.

The same reaction in each source database:
- MetaCyc RXN-23726: partially degraded S. cerevisiae mannan (periplasm) => D-mannopyranose
